GMPPB (Homo sapiens): relations recorded in PANTHER
The pairs below are inferred automatically from reactions and complexes. Any citations are for those, not for the pair itself.

GMPPB catalyses a step that precedes the step catalysed by GMDS [PMID 5946626, 9525924, 9603974, 11082198, 23922970].